MNXR121199: lysine/arginine leucyltransferase

Reaction: L-arginyl group + an L-phenylalanyl-[tRNAPhe] = L-phenylalanyl-L-arginyl-[protein] + a tRNAPhe
Not balanced or not checked.
EC numbers: 2.3.2.6 (lysine/arginine leucyltransferase)

The same reaction in each source database:
- MetaCyc RXN-17847: an L-phenylalanyl-[tRNAPhe] + an N-terminal arginyl-[protein] => L-phenylalanyl-L-arginyl-[protein] + a tRNAPhe + H+
- ModelSEED rxn42859: Charged-PHE-tRNAs + Protein-N-terminal-L-Arginine = H+ + PHE-tRNAs + L-phenylalanyl-L-arginyl-Protein
